arsenic disulfide
Mus musculus, Comparative Toxicogenomics Database, MeSH C058317

Arsenic disulfide results in increased expression of protein:
- Abcc2, Abracl, Ace2, Adprs, Agrn, Aimp1, Ambp, Anp32e, Anxa1, Api5, Apoc3, Arpc5l, Atp5pf, Bad, Bag3, Baiap2, Bcam, Bcas2, Bcl2l13, Bzw1, C1qbp, Cab39, Calm2, Caprin1, Cbx1, Ccar1, Ccdc178, Ccdc183, Ccdc6, Ccdc90b, Ccs, Cd2ap, Cd63, Cd82, Cdc42bpb, Cdhr2, Cenpv, Cfd, Chchd1, Chchd2, Chmp4b, Chp1, Ckmt1, Cnpy4, Cntnap5c, Cobll1, Col6a1, Commd9, Coq5, Cox5b, Cox6b1, Creg1, Cst3, Ctnnd1, Ctsa, Ctsl, Cyb5a, Cyb5b, Cycs, Dab2, Dag1, Dazap1, Dbi, Dlg1, Dync1i2, Dync1li1, Eif3h, Eif3j2, Eif4g1, Eif5a, Elp2, Epcam, Eps8, Erap1, Ethe1, Eva1a, Fam107b, Fam151a, Fam98b, Fetub, Fxn, G3bp1, G3bp2, Gak, Gapvd1, Gclm, Gcn1, Gfus, Gldc, Glrx5, Gmfb, Golga2, Golga4, Gpld1, Grb2, Gstm1, H2az2, Hmox1, Hmox2, Hnrnpc, Hnrnpdl, Hnrnpf, Hook3, Hpcal1, Hrg, Hspe1, Hsph1, Huwe1, Hypk, Icam2, Ikbkb, Iscu, Itm2b, Itsn2, Kctd12, Khsrp, L1cam, Lama2, Limch1, Lmtk2, Lrrc47, Lrrc59, Macrod1, Map1lc3b, Map4, Matr3, Mavs, Mdk, Mesd, Mgst1, Mia3, Mix23, Mro, Mrpl1, Mrpl40, Mrps17, Msi2, Mtfp1, Myh10, Myh11, Myl12b, Myl6, Myl9, Nadk2, mt-Nd4, Ndufa5, Ndufab1, Ndufaf3, Ndufb7, Ndufb8 (PMID 33878415)
- Ndufs4, Nedd4, Nid1, Nln, Nme3, Nol3, Nomo1, Nploc4, Nqo1, Nsfl1c, Nt5c2, Nucb1, Ola1, Orm2, Osbpl9, Otub1, Pafah1b2, Pak2, Palm, Pals1, Parp1, Pcyt1a, Pdcd4, Pdia6, Pdxdc1, Pdxk, Pdzd11, Pepd, Pfdn2, Pfdn6, Pgrmc1, Phldb2, Pin4, Plekha7, Plin3, Podxl, Polr1c, Pon1, Ppl, Ppp6r3, Prpf19, Ptk2, Ptprk, Rab10, Rabgap1l, Rad23b, Rala, Ranbp2, Rbm42, Rbp4, Rcn2, Rnase4, Rnf181, Rpl19, Rplp2, Rps10, Rps6ka1, Rtraf, Sarnp, Scgb1a1, Scin, Scrn3, Serpina1a, Serpina1d, Set, Sf3a1, Skp1, Slc17a1, Slc34a1, Slc5a10, Slc5a3, Slc5a9, Snap23, Snrnp40, Snrpc, Snx7, Srsf10, Srsf3, Srsf5, Srsf7, Stip1, Stk24, Stoml2, Stt3b, Stx3, Sub1, Tacc1, Tagln, Tbcel, Timm10, Tmem120a, Cnot12, Tpk1, Tpm2, Tpt1, Treh, Tsr2, Tubb5, Txn1, Txn2, U2af2, Ubqln1, Ubqln2, Uck1, Ugdh, Uqcrb, Vamp3, Vamp5, Vdac3, Wasf2, Wdr20 (PMID 33878415)
- Bax (PMID 30542770)

Arsenic disulfide results in decreased expression of protein:
- Abraxas2, Acad10, Acadm, Acmsd, Acot1, Acot2, Acot8, Acox1, Acox2, Actbl2, Acy1, Adk, Afg3l1, Agk, Alad, Alyref, Anapc2, Ap3m1, Apool, Arg2, Arl6ip1, Asrgl1, Atp5f1d, Bdh1, Bpgm, Ca5b, Casp3, Cat, Cavin2, Cbs, Cd151, Cdc42, Cfb, Cgref1, Chchd6, Chtop, Clic4, Clptm1, Clybl, Col1a1, Col4a1, Col4a3, Cox17, Cp, Csrp2, Cyp4a10, Dbt, Ddi2, Dnai2, Dnajb12, Dnajc5, Dpm3, Dpp3, Drc1, Dynll1, Ehhadh, Eif3i, Elac2, Epb41, Epb41l5, Etfdh, Exoc4, Exosc6, F12, Mims1, Farsa, Farsb, Fau, Fbl, Fbxw11, Fermt2, Fhl3, Fmo2, Fn1, Gfer, Git1, Gk, Glb1, Gmpr, Gnai1, Gsta4, Hagh, Hbb-y, Hdhd3, Hmgb3, Hpn, Hyou1, Iars1, Ifi44, Igkc, Itga6, Itgb6, Jup, Keg1, Kif5b, Klhdc7a, Klhdc9, Krt10, Krt2, Kyat3, Lgals9, Luc7l3, Lyrm4, Mcam, Me3, Mettl26, Mogs, Mpc1, Mpst, Mri1, Mrpl4, Mrpl54, Mrps22, Mrps28, Mttp, Mug1, Ndufa6, Ndufv3, Nit1, Npepl1, Nsdhl, Numa1, Numb, Ociad2, Osbpl6, P4ha1, Pa2g4, Pcsk1n, Pfas, Pfkm, Pfn2, Pgm3, Pitrm1, Plaa, Plec, Pmpca, Pnn, Pnpt1, Ppm1g, Ppp1cb, Ppp1r1a, Prkaca, Psma2, Psma3, Psmb7, Psmd1, Ptgr2, Rapgef3, Rbbp7, Rbp4 (PMID 33878415)
- Rcn3, Reg1, Renbp, Retsat, Rnh1, Rpl28, Rpl3, Rpl32, Rpl35, Rpl36a, Rps11, Rps14, Rps23, Rps5, Rsu1, Scarb2, Sec61a1, Selenof, Selenoo, Serpina3k, Sf3a2, Sf3b4, Shpk, Sirpa, Sirt5, Slc22a1, Slc67a1, Slc25a1, Slc47a1, Smc1a, Snrpd2, Snx9, Sprr1a, Srgap2, Srrt, Srsf9, Stx4a, Suclg1, Sumo2, Sypl1, Tbca, Tbcd, Tbce, Tecr, Thbs1, Tia1, Tmed2, Tmem106b, Tor1aip1, Trf, Tspan31, Tspan9, Txnrd1, Ubfd1, Uqcrq, Usp39, Usp5, Vapb, Vkorc1, Vps26c, Vps29, Vps36, Washc5, Wbp11, Wdr82, Ywhag, Ywhah, Zbtb8os, Zc3hav1l, Zfand6, Zfp667, Zyx (PMID 33878415)
- Bcl2 (PMID 30542770)

Arsenic disulfide results in decreased activity of protein:
- Got2, Gpt (PMID 36272663)

Arsenic disulfide affects the expression of protein:
- Nptn, Stam2 (PMID 33878415)

Arsenic disulfide analog results in decreased expression of mRNA:
- Slc22a6, Slc22a8 (PMID 26788513)

Arsenic disulfide results in decreased expression of mRNA:
- Slc22a6, Slc22a8 (PMID 26788513)

Arsenic disulfide results in decreased phosphorylation of protein:
- Akt1 (PMID 30542770)

Interactions in context:
- [arsenic disulfide co-treated with cinnabar] results in decreased activity of CAT protein (PMID 29203196)
- [arsenic disulfide co-treated with cinnabar] results in increased expression of IL1B protein (PMID 29203196)
- [arsenic disulfide co-treated with cinnabar] results in increased phosphorylation of MAPK1 protein (PMID 29203196)
- [arsenic disulfide co-treated with cinnabar] results in increased phosphorylation of MAPK3 protein (PMID 29203196)
- [arsenic disulfide co-treated with cinnabar] results in increased phosphorylation of MAPK9 protein (PMID 29203196)
- [arsenic disulfide co-treated with cinnabar] results in increased activity of MPO protein (PMID 29203196)
- [arsenic disulfide co-treated with cinnabar] results in increased degradation of and results in increased phosphorylation of NFKBIA protein (PMID 29203196)
- [arsenic disulfide co-treated with cinnabar] results in increased expression of NOS2 protein (PMID 29203196)
- [arsenic disulfide co-treated with cinnabar] results in increased expression of PTGS2 protein (PMID 29203196)
- [arsenic disulfide co-treated with cinnabar] affects the localization of RELA protein (PMID 29203196)
- [arsenic disulfide co-treated with cinnabar] results in increased expression of TNF protein (PMID 29203196)

Effects on cell and tissue processes:
- arsenic disulfide inhibits the reaction [[HOXD13 protein co-treated with NUP98 protein] results in decreased apoptotic process], in Bone Marrow Cells (PMID 39788167)
- arsenic disulfide results in increased apoptotic process, in Liver, Cell Line, Tumor (PMID 30542770)
- [arsenic disulfide co-treated with cinnabar] results in decreased glutathione biosynthetic process, in Liver (PMID 29203196)
- [arsenic disulfide co-treated with cinnabar] results in decreased glutathione biosynthetic process, in Kidney (PMID 29203196)
- arsenic disulfide inhibits the reaction [[HOXD13 protein co-treated with NUP98 protein] affects hemopoiesis], in Blood (PMID 39788167)
- [arsenic disulfide co-treated with cinnabar] results in increased hydrogen peroxide biosynthetic process, in Liver (PMID 29203196)
- [arsenic disulfide co-treated with cinnabar] results in increased hydrogen peroxide biosynthetic process, in Kidney (PMID 29203196)
- [arsenic disulfide co-treated with cinnabar] results in increased leukocyte migration involved in inflammatory response, in Liver (PMID 29203196)
- [arsenic disulfide co-treated with cinnabar] results in increased leukocyte migration involved in inflammatory response, in Kidney (PMID 29203196)
- [arsenic disulfide co-treated with cinnabar] results in increased lipid catabolic process, in Liver (PMID 29203196)
- [arsenic disulfide co-treated with cinnabar] results in increased lipid catabolic process, in Kidney (PMID 29203196)
- arsenic disulfide affects mitochondrial respirasome, in Liver (PMID 36272663)
- [arsenic disulfide co-treated with cinnabar] results in increased necrotic cell death, in Liver (PMID 29203196)
- [arsenic disulfide co-treated with cinnabar] results in increased necrotic cell death, in Kidney (PMID 29203196)
- [arsenic disulfide co-treated with cinnabar] results in increased nitric oxide biosynthetic process, in Liver (PMID 29203196)
- [arsenic disulfide co-treated with cinnabar] results in increased nitric oxide biosynthetic process, in Kidney (PMID 29203196)
- [arsenic disulfide co-treated with cinnabar] results in increased prostaglandin biosynthetic process, in Liver (PMID 29203196)
- [arsenic disulfide co-treated with cinnabar] results in increased prostaglandin biosynthetic process, in Kidney (PMID 29203196)
- arsenic disulfide results in increased reactive oxygen species biosynthetic process, in Liver (PMID 36272663)
- arsenic disulfide affects sphingolipid metabolic process, in Liver (PMID 36272663)
- [arsenic disulfide co-treated with cinnabar] results in increased superoxide anion generation, in Liver (PMID 29203196)
- [arsenic disulfide co-treated with cinnabar] results in increased superoxide anion generation, in Kidney (PMID 29203196)
